AQR: pathway-derived functional interactions
Reactome functional interaction network. Organism: Homo sapiens.

- AQR acts on [catalysis, same complex, shared input] C9ORF78, CACTIN, CASC3, CWC25, CWF19L2, DDX41, DHX35, DHX38, DHX8, FAM32A, FAM50A, GCFC2, GPATCH1, LENG1, MAGOH, MAGOHB, NKAP, NSRP1, PPIG, PPIL4, PPWD1, PRKRIP1, PRPF18, RBM8A, SDE2, SLU7, STEEP1, SYF2, TFIP11, UPF3B, WDR70, YJU2.
- AQR acts on and is acted on by [catalysis, same complex, shared input] DHX15.
- AQR is acted on by [activation] ELL.
- AQR is acted on by [catalysis, same complex, shared input] ACIN1, ALYREF, BUD13, CDC40, CHERP, DDX23, DDX39B, DDX42, DDX46, DDX5, DHX9, EFTUD2, FUS, GTF2F1, GTF2F2, HNRNPA1, HNRNPA2B1, HNRNPA3, HNRNPC, HNRNPD, HNRNPF, HNRNPH1, HNRNPH2, HNRNPK, HNRNPL, HNRNPM, HNRNPR, HNRNPU, MFAP1, MTREX, NCBP1, NCBP2, PCBP1, PCBP2, PHF5A, PNN, POLR2A, POLR2B, POLR2C, POLR2D, POLR2E, POLR2F, POLR2G, POLR2H, POLR2I, POLR2J, POLR2K, POLR2L, PQBP1, PRPF6, PRPF8, PTBP1, PUF60, RBM10, RBM17, RBMX, RBMX2, RNPS1, SAP18, SF3A1, SF3A2, SF3A3, SF3B1, SF3B2, SF3B3, SF3B4, SF3B5, SF3B6, SMNDC1, SNIP1, SNRNP200, SNRNP40, SNRPA1, SNRPB, SNRPB2, SNRPD1, SNRPD2, SNRPD3, SNRPE, SNRPF, SNRPG, SNRPN, SRRM1, SRRM2, SRRT, SRSF1, SRSF10, SRSF11, SRSF12, SRSF2, SRSF3, SRSF4, SRSF5, SRSF6, SRSF7, SRSF8, SRSF9, TRA2B, TXNL4A, U2AF1, U2AF1L4, U2AF2, U2SURP, WBP11, YBX1.
- AQR is acted on by [catalysis, shared input] IK, PRPF38A, SMU1, TCERG1, UBL5, WBP4, ZMAT2.
- AQR is acted on by [catalysis] LIG1, LIG3, XRCC1.
- AQR is functionally linked, without direction, to [same complex, shared input] BCAS2, CCDC12, CCNH, CDC5L, CDK7, CTNNBL1, CUL4A, CUL4B, CWC15, CWC22, CWC27, DDB1, DHX16, EIF4A3, ERCC1, ERCC2, ERCC3, ERCC4, ERCC5, ERCC6, ERCC8, GPKOW, GTF2H1, GTF2H2, GTF2H3, GTF2H4, GTF2H5, HSPA8, MNAT1, PCNA, PLRG1, POLD1, POLD2, POLD3, POLD4, POLK, PPIL1, PPIL2, PPIL3, PRPF19, RBX1, RFC1, RFC2, RFC3, RFC4, RFC5, RNF113A, RPA1, RPA2, RPA3, RPS27A, TCEA1, UBA52, UBB, UBC, USP7, UVSSA, XPA.
- AQR is functionally linked, without direction, to [same complex] BUD31, CCAR1, CD2BP2, CLP1, CPSF1, CPSF2, CPSF3, CPSF4, CPSF6, CPSF7, CRNKL1, CSTF1, CSTF2, CSTF2T, CSTF3, DNAJC8, ELAVL1, ELAVL2, FIP1L1, HNRNPA0, HNRNPUL1, ISY1, NUDT21, PABPN1, PAPOLA, PCF11, PPIE, PRCC, RBM22, RBM5, SNW1, SUGP1, SYMPK, WDR33, XAB2, ZNF830.